EC 2.7.1.127: inositol-trisphosphate 3-kinase (BRENDA) (part 7 of 8)
Reaction: ATP + 1D-myo-inositol 1,4,5-trisphosphate = ADP + 1D-myo-inositol 1,3,4,5-tetrakisphosphate

Variants:
- IP3k2 knockdown by siRNA; Homo sapiens [Wei 2016]
- InsP3 3-kinase dead mutant cells with much lower or undetectable enzyme activities, the N-terminal deletion mutant of InsP3 3-kinase A starting at Leu-133 and the N-terminal deletion mutant of InsP3 3-kinase B starting at Asp-483 are cytoplasmic; Homo sapiens [Dewaste 2003]
- construction of Itpkb-/- mice transgenically expressing Itpkb in thymocytes, tese mutant mice have some peripheral T cells left. The mutant mice shows partial rescue of T cell lineage development through recombinant expression of HA-tagged isozyme Itpkb in thymocytes; Mus musculus [Pouillon 2013]
- construction of a kinase-dead mutant and a DELTAN-terminal deletion mutant of isozyme ITPKA, generation of Itpka N-terminal F-actin binding domain (N66-GFP) and the N66(L34P)-GFP mutants. N-terminal deletion mutants are fully active; Rattus norvegicus [Koenig 2015]
- construction of a kinase-dead mutant and a DELTAN-terminal deletion mutant of isozyme ITPKB. N-terminal deletion mutants are fully active; Rattus norvegicus [Koenig 2015]
- construction of a kinase-dead mutant and a DELTAN-terminal deletion mutant of isozyme ITPKC; Rattus norvegicus [Koenig 2015]
- construction of a mutant isozyme B by helix-breaking mutations in the actin binding domain and deletion of the actin binding domain in full-length isozyme B resulting in loss of actin binding ability; Rattus norvegicus [Brehm 2004]
- generation of IP3K-A KO mice and electrophysiological properties of IP3K-A KO mice, overview. No significant differences in basic electrophysiological properties between groups, such as resting membrane potential and input resistance is found. But the input-output functions of CeL neurons are significantly attenuated along with a longer latency to the first spike in KO mice; Mus musculus [Chung 2016b]
- generation of ITPKA knock-out mice that exhibit increased synaptic plasticity and slight impairments of learning and memory; Mus musculus [Windhorst 2017]
- generation of Itpkc-/- mice, a Itpkc knockout mouse model; Mus musculus [Scoumanne 2016b]
- generation of a transgenic (Tg) mouse line in which IP3K-A is conditionally overexpressed approximately 3fold in the excitatory neurons of forebrain regions, including the hippocampus. The mutant Tg mice show an increase in both presynaptic release probability of evoked responses, along with bigger synaptic vesicle pools, and miniature excitatory postsynaptic current amplitude, although the spine density or the expression levels of the postsynaptic density-related proteins NR2B, synaptotagmin 1, and PSD-95 are not affected. Hippocampal-dependent learning and memory tasks, including novel object recognition and radial arm maze tasks, are partially impaired in Tg mice. (R,S)-3,5-dihydroxyphenylglycine-induced metabotropic glutamate receptor long-term depression is inhibited in Tg mice (mGluR-dependent DHPG-LTD) and this inhibition is dependent on protein kinase C but not on the IP3 receptor. Long-term potentiation and depression dependent on N-methyl-D-aspartate receptor are marginally affected in Tg mice. The CA1 synapse of Tg mouse have greater evoked synaptic transmission efficacy in mutant mice compared too wild-type; Mus musculus [Choi 2018]
- generation of isozyme ITPKA mutant DELTA1-54 or DELTA1-134. Insertion of the enzyme's catalytic domain inbetween actin filaments increases its inositol-1,4,5-trisphosphate 3-kinase-a activity; Homo sapiens [Ashour 2015]
- mutant alleles of wavy (wy), a classic locus of the fruit fly Drosophila melanogaster, map to IP3 3-kinase 2 (IP3K2), mapping of the wy locus. Mutations in wy disrupt wing structure in a highly specific pattern, wy alleles, mapping, complementation tests, RNAi experiments of IP3K2 (using VDRC v19159: P(GD8778)v19159/TM3 Sb), phenotype analysis, overview. All three mutant alleles of wy are dominantly suppressed by both mutant alleles of IP3R; Drosophila melanogaster [Dean 2016]
- A187S (crystal structure determination and analysis); Homo sapiens [Gonzalez 2004]
- D262A (14% of wild-type enzyme activity); Homo sapiens [Gonzalez 2004]
- D262N (12% of wild-type enzyme activity); Homo sapiens [Gonzalez 2004]
- D416A (inactive mutant); Homo sapiens [Gonzalez 2004]
- D423N (crystal structure determination and analysis); Rattus norvegicus [Miller 2004]
- K199A (80% of wild-type enzyme activity); Homo sapiens [Gonzalez 2004]
- K262A (the green fluorescent protein-inositol 1,4,5-trisphosphate 3-kinase A point mutant is generated by site-directed mutagenesis, point mutant lacks kinase activity); Rattus norvegicus [Kim 2009]
- K268E (site-directed mutagenesis, activity is similar to the wild-type enzyme, the sensitivity to inhibitor 3',4',7,8-tetrahydroxyflavone is highly reduced compared to the wild-type enzyme); Gallus gallus [Mayr 2005]
- K272D (site-directed mutagenesis, activity is similar to the wild-type enzyme, the sensitivity to inhibitor 3',4',7,8-tetrahydroxyflavone is highly reduced compared to the wild-type enzyme); Gallus gallus [Mayr 2005]
- K336Q (By substituting lysine 336, involving in ATP binding and located in the C-lobe, an inhibitor-resistant IP3K-A with full enzymatic activity and normal substrate affinity is created.); Gallus gallus [Mayr 2007]
- L217M (crystal structure determination and analysis); Rattus norvegicus [Miller 2004]
- L34P (a point mutant that blocks actin-binding is overexpressed in H1299 cells, the morphology of cells expressing the mutant and those of cells expressing green fluorescent protein do not show visible differences); Homo sapiens [Windhorst 2009]
- R391A (0.5% of wild-type enzyme activity); Homo sapiens [Gonzalez 2004]
- R391D (inactive mutant); Homo sapiens [Gonzalez 2004]
- W188A (44% of wild-type enzyme activity); Homo sapiens [Gonzalez 2004]

Subunits:
- isozyme Itpka contains an F-actin binding site at the N-terminal part; Homo sapiens, Rattus norvegicus, Mus musculus [Erneux 2016]
- isozyme Itpkb contains an F-actin binding site at the N-terminal part; Rattus norvegicus, Homo sapiens, Mus musculus [Erneux 2016]
- structure analysis, the enzyme contains 2 major domains, a highly conserved C-terminal catalytic domain and a divergent N-terminal regulatory domain; Drosophila melanogaster, Homo sapiens, Sus scrofa [Xia 2005]
- structure analysis, the isozyme A contains a F-actin binding domain, the enzyme contains 2 major domains, a highly conserved C-terminal catalytic domain and a divergent N-terminal regulatory domain; Rattus norvegicus [Xia 2005]
- the N-terminus harbors the actin binding domain, the C-terminus of ITPKA acts as spacer between actin filaments; Homo sapiens [Ashour 2015]
- the enzyme contains a catalytic domain and a 4-helix substrate binding domain, both are in an open conformation with respect to each other, thus substrate recognition and catalysis involve a dynamic conformational cycle; Rattus norvegicus [Miller 2004]
- the enzyme possesses a DCK264 motif, an IP-lobe G266-G329, and an IDFG motif; Homo sapiens [Gonzalez 2004]
- x * 100000, SDS-PAGE; Rattus norvegicus [Takazawa 1995]
- x * 44000, SDS-PAGE; Rattus norvegicus [Resnick 2005]
- x * 50000, SDS-PAGE; Bos taurus [Wang 1995]
- x * 50000, isozyme IP33K-A, x * 53500, isozyme IP33K-B, x * 75200, isozyme IP33K-C; Homo sapiens [Xia 2005]
- x * 50000, isozyme Itpka from rat brain, SDS-PAGE; Rattus norvegicus [Erneux 2016]
- x * 50000, isozyme Itpka, SDS-PAGE; Homo sapiens, Mus musculus [Erneux 2016]
- x * 50000, recombinant IP3K overexpressed in Escherichia coli, SDS-PAGE; Rattus norvegicus [Shin 1995]
- x * 50900, isozyme IP33K-A, x * 74000, isozyme IP33K-B, x * 74500, isozyme IP33K-C; Rattus norvegicus [Xia 2005]
- x * 53000, isoenzyme A, SDS-PAGE; Homo sapiens, Rattus norvegicus [Communi 1997]
- x * 53000, recombinant isozyme IP3-3KA, SDS-PAGE, x * 98000, recombinant isozyme IP3-3KC, SDS-PAGE, x * 125000, recombinant isozyme IP3-3KB, SDS-PAGE, x * 48000, native brain isozyme IP3-3KA, SDS-PAGE, x * 110000-120000, native isozyme IP3-3KB, tissue-dependent, SDS-PAGE; Mus musculus [Hascakova-Bartova 2004]
- x * 59000, recombinant isoform A, x * 92000, recombinant isoform B, SDS-PAGE; Rattus norvegicus [Woodring 1997]
- x * 74500, calculated from the amino acid sequence; Rattus norvegicus [Nalaskowski 2003]
- x * 88000, isoform B, SDS-PAGE, Western blot analysis; Homo sapiens, Rattus norvegicus [Communi 1999]
- x * 90000, about, SDS-PAGE; Mus musculus [Scoumanne 2016a]
- dimer (2 * 50000, SDS-PAGE); Rattus norvegicus [Takazawa 1990]
- dimer 2 * 53000, native enzyme consists of a dimer of 2 catalytic subunits with 1 calmodulin molecule associated with each catalytic subunit, SDS-PAGE; Rattus norvegicus [Johanson 1988]
- monomer (1 * 36000, additional 53 kDa polypeptide with enzyme activity, SDS-PAGE); Homo sapiens [Lin 1993]
- monomer (1 * 52000, 1 * 38000, 1 * 35000, 3 bands with InsP3 3-kinase activity: isoenzymes or degradation products, SDS-PAGE); Bos taurus [Takazawa 1989b]
- monomer (1 * 53000, SDS-PAGE); Rattus norvegicus [Lee 1990]
- monomer (1 * 69000-70000, platelet, SDS-PAGE); Homo sapiens [Communi 1994]
- monomer 1 * 53000, SDS-PAGE; Rattus norvegicus [Johanson 1988]
- monomer 1 * 93000, SDS-PAGE; Sus scrofa [Yamaguchi 1988]

Molecular weight:
- 100000 Da (x * 100000, SDS-PAGE); Rattus norvegicus [Takazawa 1995]
- 125000 Da (x * 53000, recombinant isozyme IP3-3KA, SDS-PAGE, x * 98000, recombinant isozyme IP3-3KC, SDS-PAGE, x * 125000, recombinant isozyme IP3-3KB, SDS-PAGE, x * 48000, native brain isozyme IP3-3KA, SDS-PAGE, x * 110000-120000, native isozyme IP3-3KB, tissue-dependent, SDS-PAGE); Mus musculus [Hascakova-Bartova 2004]
- 150000 160000 in the presence of Ca2+/calmodulin, gel filtration, the interaction of calmodulin with the monomeric catalytic subunit promotes dimerization of the enzyme; Rattus norvegicus [Johanson 1988]
- 35000 Da (1 * 52000, 1 * 38000, 1 * 35000, 3 bands with InsP3 3-kinase activity: isoenzymes or degradation products, SDS-PAGE); Bos taurus [Takazawa 1989b]
- 36000 Da (1 * 36000, additional 53 kDa polypeptide with enzyme activity, SDS-PAGE); Homo sapiens [Lin 1993]
- 36250 Da (IP3K-A, determined with MALDI-TOF-MS. Calculated mass is 36228 Da); Gallus gallus [Mayr 2007]
- 38000 Da (1 * 52000, 1 * 38000, 1 * 35000, 3 bands with InsP3 3-kinase activity: isoenzymes or degradation products, SDS-PAGE); Bos taurus [Takazawa 1989b]
- 44000 Da (gel filtration, in presence of Triton X-100); Bos taurus [Takazawa 1989b]
- 44000 Da (x * 44000, SDS-PAGE); Rattus norvegicus [Resnick 2005]
- 48000 Da (x * 53000, recombinant isozyme IP3-3KA, SDS-PAGE, x * 98000, recombinant isozyme IP3-3KC, SDS-PAGE, x * 125000, recombinant isozyme IP3-3KB, SDS-PAGE, x * 48000, native brain isozyme IP3-3KA, SDS-PAGE, x * 110000-120000, native isozyme IP3-3KB, tissue-dependent, SDS-PAGE); Mus musculus [Hascakova-Bartova 2004]
- 50000 Da; Homo sapiens, Rattus norvegicus, Mus musculus [Erneux 2016]
- 50000 Da (2 * 50000, SDS-PAGE); Rattus norvegicus [Takazawa 1990]
- 50000 Da (x * 50000, SDS-PAGE); Bos taurus [Wang 1995]
- 50000 Da (x * 50000, isozyme IP33K-A, x * 53500, isozyme IP33K-B, x * 75200, isozyme IP33K-C); Homo sapiens [Xia 2005]
- 50000 Da (x * 50000, recombinant IP3K overexpressed in Escherichia coli, SDS-PAGE); Rattus norvegicus [Shin 1995]
- 50900 Da (x * 50900, isozyme IP33K-A, x * 74000, isozyme IP33K-B, x * 74500, isozyme IP33K-C); Rattus norvegicus [Xia 2005]
- 52000 Da (1 * 52000, 1 * 38000, 1 * 35000, 3 bands with InsP3 3-kinase activity: isoenzymes or degradation products, SDS-PAGE); Bos taurus [Takazawa 1989b]
- 53000 1 * 53000, SDS-PAGE; Rattus norvegicus [Johanson 1988]
- 53000 2 * 53000, native enzyme consists of a dimer of 2 catalytic subunits with 1 calmodulin molecule associated with each catalytic subunit, SDS-PAGE; Rattus norvegicus [Johanson 1988]
- 53000 Da (1 * 53000, SDS-PAGE); Rattus norvegicus [Lee 1990]
- 53000 Da (x * 53000, isoenzyme A, SDS-PAGE); Homo sapiens, Rattus norvegicus [Communi 1997]
- 53000 Da (x * 53000, recombinant isozyme IP3-3KA, SDS-PAGE, x * 98000, recombinant isozyme IP3-3KC, SDS-PAGE, x * 125000, recombinant isozyme IP3-3KB, SDS-PAGE, x * 48000, native brain isozyme IP3-3KA, SDS-PAGE, x * 110000-120000, native isozyme IP3-3KB, tissue-dependent, SDS-PAGE); Mus musculus [Hascakova-Bartova 2004]
- 53500 Da (x * 50000, isozyme IP33K-A, x * 53500, isozyme IP33K-B, x * 75200, isozyme IP33K-C); Homo sapiens [Xia 2005]
- 58000 Da (minor peaks with MW of 39 kDa and 32 kDa, HPLC gel filtration); Homo sapiens [Lin 1993]
- 59000 Da (x * 59000, recombinant isoform A, x * 92000, recombinant isoform B, SDS-PAGE); Rattus norvegicus [Woodring 1997]
- 70000 gel filtration; Rattus norvegicus [Johanson 1988]
- 74000 Da (x * 50900, isozyme IP33K-A, x * 74000, isozyme IP33K-B, x * 74500, isozyme IP33K-C); Rattus norvegicus [Xia 2005]
- 74500 Da (x * 50900, isozyme IP33K-A, x * 74000, isozyme IP33K-B, x * 74500, isozyme IP33K-C); Rattus norvegicus [Xia 2005]
- 74500 Da (x * 74500, calculated from the amino acid sequence); Rattus norvegicus [Nalaskowski 2003]
- 75200 Da (x * 50000, isozyme IP33K-A, x * 53500, isozyme IP33K-B, x * 75200, isozyme IP33K-C); Homo sapiens [Xia 2005]
- 84000 gel filtration; Sus scrofa [Yamaguchi 1988]
- 88000 Da (x * 88000, isoform B, SDS-PAGE, Western blot analysis); Homo sapiens, Rattus norvegicus [Communi 1999]
- 90000 Da (x * 90000, about, SDS-PAGE); Mus musculus [Scoumanne 2016a]
- 92000 Da (x * 59000, recombinant isoform A, x * 92000, recombinant isoform B, SDS-PAGE); Rattus norvegicus [Woodring 1997]
- 93000 1 * 93000, SDS-PAGE; Sus scrofa [Yamaguchi 1988]
- 98000 Da (x * 53000, recombinant isozyme IP3-3KA, SDS-PAGE, x * 98000, recombinant isozyme IP3-3KC, SDS-PAGE, x * 125000, recombinant isozyme IP3-3KB, SDS-PAGE, x * 48000, native brain isozyme IP3-3KA, SDS-PAGE, x * 110000-120000, native isozyme IP3-3KB, tissue-dependent, SDS-PAGE); Mus musculus [Hascakova-Bartova 2004]

pH optimum:
- 7-7.5; Bos taurus [Wang 1995]
- 7.2 (assay at); Sus scrofa, Meleagris gallopavo, Cavia porcellus, Bos taurus [Yamaguchi 1987, Morris 1987, Kimura 1987, Wang 1995]
- 7.2 (in presence of Ca2+/calmodulin); Homo sapiens [Lin 1993]
- 7.4 (assay at); Homo sapiens, Rattus norvegicus, Saccharomyces cerevisiae [Communi 1994, Lin 1993, Communi 1997, Resnick 2005]
- 7.5 (assay at); Rattus norvegicus, Bos taurus, Xenopus laevis, Gallus gallus, Homo sapiens, Mus musculus [Lee 1990, Takazawa 1990, Takazawa 1988, Takazawa 1989b, Shin 1995, Takazawa 1995, Hague 1999, Communi 1997, Millard 2000, Woodring 1997, Nalaskowski 2003, Poinas 2005, Mayr 2005, Mayr 2007, Windhorst 2009, Schroeder 2013, Koester 2016, Ashour 2015]
- 7.6 (in presence of EGTA); Homo sapiens [Lin 1993]
- 8 (around); Calyptocephallela gayi [Carrasco 1995]
- 8 (broad); Rattus norvegicus [Irvine 1986]

pH range:
- 6-8 (steep increase in activity on raising pH from pH 6 to an optimum around pH 8); Calyptocephallela gayi [Carrasco 1995]
- 6.3-7.6 (about half-maximal activity at pH 6.3 and 7.6); Homo sapiens [Lin 1993]
- 6.5-8 (inactive at pH 6.5 and below, above pH 6.5 the activity rises steeply to a broad optimum at pH 8); Rattus norvegicus [Irvine 1986]

Temperature optimum:
- 30 assay at; Rattus norvegicus [Johanson 1988]
- 30 °C (assay at); Rattus norvegicus, Gallus gallus, Homo sapiens, Saccharomyces cerevisiae [Nalaskowski 2003, Mayr 2005, Resnick 2005, Mayr 2007, Schroeder 2013]
- 37 assay at; Sus scrofa [Yamaguchi 1988]
- 37 °C (assay at); Homo sapiens, Rattus norvegicus, Bos taurus, Sus scrofa, Cavia porcellus, Xenopus laevis [Communi 1994, Lin 1993, Lee 1990, Takazawa 1990, Takazawa 1988, Takazawa 1989b, Yamaguchi 1987, Kimura 1987, Collin 1998, Shin 1995, Wang 1995, Takazawa 1995, Hague 1999, Communi 1997, Millard 2000, Woodring 1997, Poinas 2005, Resnick 2005, Ashour 2015]

pH stability:
- enzyme activity remains stable in a wide neutral range of pH; Sus scrofa [Yamaguchi 1988]

Stability:
- 0.1% CHAPS or 0.1% Triton X-100 stabilizes, 0.5 mg/ml bovine serum albumin is less efficient in stabilizing; Rattus norvegicus [Lee 1990]
- 2-mercaptoethanol and Triton X-100 or CHAPS stabilize during purification; Rattus norvegicus [Woodring 1997]
- bovine serum albumin stabilizes dilute enzyme solutions; Rattus norvegicus, Bos taurus [Johanson 1988, Lee 1990, Takazawa 1989b, Woodring 1997]
- calpain inhibitors stabilize during purification; Homo sapiens, Rattus norvegicus [Communi 1994, Lee 1990]
- enzyme is more stable in Tris buffer than in potassium phosphate buffer; Homo sapiens [Lin 1993]
- ethylene glycol, 10%, KCl or sucrose, 0.25 M, does not stabilize; Rattus norvegicus [Lee 1990]
- isoform A is more susceptible to proteolysis during purification than isoform B; Rattus norvegicus [Woodring 1997]
- stable to dialysis against 0.15 M sucrose; Rattus norvegicus [Irvine 1986]
- Triton X-100 or bovine serum albumin enhances recovery during purification; Bos taurus [Takazawa 1989b]

Storage:
- -15°C, partially purified brain enzyme, very stable; Rattus norvegicus [Irvine 1986]
- -20°C or 4°C, 0.1% CHAPS or Triton X-100, 4 days, less than 5% loss of activity; Rattus norvegicus [Lee 1990]
- -20°C, 4 days, 58% loss of activity; Rattus norvegicus [Lee 1990]
- -70°C, 50 mM Tris-HCl, pH 7.5, 1 mM EGTA, 3 mM MgCl2, 1 mM DTT, 10% v/v glycerol, several months, stable; Homo sapiens [Lin 1993]
- -70°C, buffer containing detergent and reducing agent, pH 7-8, at least 3 months, stable; Rattus norvegicus [Woodring 1997]
- 4°C, 20 mM Tris-HCl buffer, pH 7.2, 1 mM Mg(CH3COO)2, 1 mM DTT, 0.1 mM EGTA, 0.5 mg/ml bovine serum albumin, 3 months, less than 20% loss of activity; Rattus norvegicus [Johanson 1988]
- 4°C, 4 days, 20% loss of activity; Rattus norvegicus [Lee 1990]
- 4°C, 48 h, 10-20% loss of activity; Rattus norvegicus [Biden 1987]

Organic solvents:
- Triton X-100 (0.1%, stabilizes); Rattus norvegicus [Lee 1990]
- Triton X-100 (stabilizes); Rattus norvegicus [Woodring 1997]

Crystal structure:
- crystal structure of the complex between human Ca2+/CaM and the CaM-binding region of human IP3-3K isoform A (residues 158-183), modeling of the complex including the kinase domain; Homo sapiens [Franco-Echevarria 2014]
- purified recombinant unlabeled or selennomethionine-labeled mutant catalytic domain residues 185-459, 10 mg/ml protein in 25 mM Tris-HCl, pH 8.0, 150 mM NaCl, and 10 mM DTT, crystallization solution contains 2.2 M ammonium sulfate, 0.2 M sodium formate, 10 mM DTT, 10 mM ADP, 10 mM 1D-myo-inositol 1,3,4,5-tetrakisphosphate, and 10 mM MgCl2, cryoprotection of crystals by successive transfer into 5-15% glycerol in mother liquor, X-ray diffraction structure determination and analysis at 2.2 A resolution; Rattus norvegicus [Miller 2004]
- purified recombinant unlabeled or selennomethionine-labeled wild-type and mutant catalytic domain residues 187-461 free or complexed to ATP, substrate, and product, automated sitting drop vapour diffusion method, 17°C, 0.001 ml protein solution over reservoir solution containing 0.83-0.85 M tri-sodium citrate, 0.1 M Tris-HCl, pH 8.0, and 0.1 M NaCl, heavy atom derivative, substrates, or products complex formation by addition and removal of 0.001 ml of 2 M Li2SO4 and 100 mM Tris-HCl, pH 8.0, 4°C, containing the relevant compound, i.e. 3 mM ATP, 3 mM MnCl2, or 5 mM 1D-myo-inositol 1,3,4,5-tetrakisphosphate, for 7times, and final soaking for 2.5 h, X-ray diffraction structure determination and analysis at 1.8-1.9 A resolution; Homo sapiens [Gonzalez 2004]

Cloning:
- a cDNA encoding InsP3 3-kinase B is cloned from a thymus cDNA library and expressed in Escherichia coli, sequence of the 673 amino acids protein; Rattus norvegicus [Vanweyenberg 1995]
- cDNA encoding InsP3 3-kinase B is cloned from a hippocampus cDNA library and expressed in Escherichia coli, amino acid sequence; Homo sapiens [Vanweyenberg 1995]
- cDNAs encoding enzyme isoforms A from brain and B are cloned and overexpressed in B31 cells, a rat-1 fibroblast cell line expressing pp60v-src; Rattus norvegicus [Woodring 1997]
- Cloning and expression of isoform A and of a fragment comprising the catalytic calmodulin binding domain (amino acids 165-462) in Escherichia coli BL21(DE3).; Homo sapiens [Mayr 2007]
- Cloning and expression of isoform A and of an enzyme fragment comprising the catalytic calmodulin binding domain in Escherichia coli BL21(DE3). Creating of a point mutant by using PCR-based site-directed QuikChange mutagenesis and expression in Escherichia coli.; Gallus gallus [Mayr 2007]
- Cloning and expression of isoform B and of a fragment comprising the catalytic calmodulin binding domain (amino acids 165-462) in Escherichia coli BL21(DE3).; Homo sapiens [Mayr 2007]
- cloning and expression of the isoenzymes A, B and C in COS-7 cells, the 3 isoenzymes A, B and C can be distinguished by their localization on transfection in COS-7 cells; Homo sapiens [Dewaste 2003]
- cloning of a full-length cDNA encoding IP3K isoform C from tongue epithelium, cloning of an enzymatically active and Ca2+/calmodulin-regulated fragment of isoform C and expression in Escherichia coli BL21(DE3)pRIL; Rattus norvegicus [Nalaskowski 2003]
- cloning of isozyme IP3K-A from erythrocytes and expression of a fragment comprising the catalytic domain and the CaM binding domain of the wild-type and mutant enzyme, respectively, in Escherichia coli strain BL21(DE3); Gallus gallus [Mayr 2005]
- Cloning, Expression, and Purification of RnIP3K-C isoform and of two different recombinant fragments IP3K-C, one comprising the catalytic domain and the calmodulin binding domain, the other comprising only the catalytic domain, are expressed in Escherichi coli BL21(DE3) cells.; Rattus norvegicus [Mayr 2007]
- entire gene encoding IP3K is cloned and 130fold overexpressed in Escherichia coli BL21(DE3), when induced by isopropyl-beta-D-thiogalactoside; Rattus norvegicus [Shin 1995]
- establishment of A549 or H1299 cells overexpressing the enzyme: the cDNA fragment encoding for ITPKAis cloned into the retroviral vector MigRI, for virus production this construct is co-transfected with SVgp (M57) and pHCMV-VSV-G (M75) into HEK293 phoenix ampho cells, after 48 h of incubation the supernatant containing the viruses is filtered and transferred to A549 or H1299 cells; Homo sapiens [Windhorst 2009]
- expression of full length enzyme in Escherichia coli: a cDNA fragment encoding the full length form of ITPKA is inserted into the vector pGEX-4T-3 encoding a N-terminal Glutathione S-transferase-tag; Homo sapiens [Windhorst 2009]
- expression of HA-tagged enzyme in human HEK293 and in COS-7 cells; Rattus norvegicus [Resnick 2005]
- expression of His6-tagged fragment comprising residues 151-461 in Escherichia coli, expression of wild-type and mutant cDNA fragments encoding for residues 187-461 of the catalytic domain of isozyme A as unlabeled or selenomethionine-labeled GST fusion proteins in Escherichia coli strains C41(DE3) and B834(DE3); Homo sapiens [Gonzalez 2004]
- expression of isozymes IP3-3KA, IP3-3KB, and IP3-3KC in COS-7 cells; Mus musculus [Hascakova-Bartova 2004]
- expression of mutant cDNA fragment encoding for residues 185-459 of the catalytic domain of isozyme A as unlabeled or selenomethionine-labeled GST fusion proteins in Escherichia coli; Rattus norvegicus [Miller 2004]
- for stable knock-down of enzyme expression in MDA231 and H1299 cells a lentiviral transduction approach is employed; Homo sapiens [Windhorst 2009]
- full-length and truncated isoenzyme A is cloned and expressed in HeLa cells, COS-7 cells and primary neuronal cultures; Rattus norvegicus [Schell 2001]
- fusion protein of HsIP3K-C with an N-terminal EGFP tag (EGFP/HsIP3KC) is transiently expressed in NRK52E cells; Homo sapiens, Rattus norvegicus [Nalaskowski 2006]
- gene IP3k2, quantitative real-time PCR expression analysis; Homo sapiens [Wei 2016]
- gene Itpka; Homo sapiens, Rattus norvegicus, Mus musculus [Erneux 2016, Windhorst 2017]
- gene Itpka, quantitative real-time PCR expression analysis; Mus musculus [Chung 2016a]
- gene Itpka, quantitative reverse transcription-PCR enzyme expression analysis; Mus musculus [Chung 2016b]
- gene ITPKA, recombinant expression in Escherichia coli strain BL21; Homo sapiens [Schroeder 2013]
- gene ITPKA, recombinnant expression of N-terminally GST-tagged isozyme ITPKA in Escherichia coli strain BL21 C41lys; Mus musculus [Koester 2016]
- gene Itpkb; Rattus norvegicus, Homo sapiens, Mus musculus [Erneux 2016]
- gene Itpkc; Rattus norvegicus, Mus musculus, Homo sapiens [Erneux 2016]
- gene Itpkc, quantitative real-time PCR expression analysis, recombinant expression in human HEK-293 cells; Mus musculus [Scoumanne 2016a]
- gene wavy, DNA and amino acid sequence determination and analysis, detailed analysis of genetic organization, overview; Drosophila melanogaster [Dean 2016]

References:
[Irvine 1986] Irvine, R.F.; Letcher, A.J.; Heslop, J.P.; Berridge, M.J. The inositol tris/tetrakisphosphate pathway--demonstration of Ins(1,4,5)P3 3-kinase activity in animal tissues (1986), Nature, 320, 631-634.
[Communi 1994] Communi, D.; Vanweyenberg, V.; Erneux, C. Purification and biochemical properties of a high-molecular-mass inositol 1,4,5-trisphosphate 3-kinase isoenzyme in human platelets (1994), Biochem. J., 298, 669-673.
[Lin 1993] Lin, A.; Wallace, R.W.; Barnes, S. Purification and properties of a human platelet inositol 1,4,5-trisphosphate 3-kinase (1993), Arch. Biochem. Biophys., 303, 412-420.
[Johanson 1988] Johanson, R.A.; Hansen, C.A.; Williamson, J.R. Purification of D-myo-inositol 1,4,5-trisphosphate 3-kinase from rat brain (1988), J. Biol. Chem., 263, 7465-7471.
[Lee 1990] Lee, S.Y.; Sim, S.S.; Kim, J.W.; Moon, K.H.; Kim, J.H.; Rhee, S.G. Purification and properties of D-myo-inositol 1,4,5-trisphosphate 3-kinase from rat brain. Susceptibility to calpain (1990), J. Biol. Chem., 265, 9434-9440.
[Takazawa 1990] Takazawa, K.; Lemos, M.; Delvaux, A.; Lejeune, C.; Dumont, J.E.; Erneux, C. Rat brain inositol 1,4,5-trisphosphate 3-kinase. Ca2(+)-sensitivity, purification and antibody production (1990), Biochem. J., 268, 213-217.
[Takazawa 1988] Takazawa, K.; Passareiro, H.; Dumont, J.E.; Erneux, C. Ca2+/calmodulin-sensitive inositol 1,4,5-trisphosphate 3-kinase in rat and bovine brain tissues (1988), Biochem. Biophys. Res. Commun., 153, 632-641.
[Biden 1987] Biden, T.J.; Comte, M.; Cox, J.A.; Wollheim, C.B. Calcium-calmodulin stimulates inositol 1,4,5-trisphosphate kinase activity from insulin-secreting RINm5F cells (1987), J. Biol. Chem., 262, 9437-9440.
[Takazawa 1989b] Takazawa, K.; Passareiro, H.; Dumont, J.E.; Erneux, C. Purification of bovine brain inositol 1,4,5-trisphosphate 3-kinase. Identification of the enzyme by sodium dodecyl sulphate/polyacrylamide-gel electrophoresis (1989), Biochem. J., 261, 483-488.
[Yamaguchi 1988] Yamaguchi, K.; Hirata, M.; Kuriyama, H. Purification and characterization of inositol 1,4,5-trisphosphate 3-kinase from pig aortic smooth muscle (1988), Biochem. J., 251, 129-134.
[Yamaguchi 1987] Yamaguchi, K.; Hirata, M.; Kuriyama, H. Calmodulin activates inositol 1,4,5-trisphosphate 3-kinase activity in pig aortic smooth muscle (1987), Biochem. J., 244, 787-791.
[Morris 1987] Morris, A.J.; Downes, C.P.; Harden, T.K.; Michell, R.H. Turkey erythrocytes possess a membrane-associated inositol 1,4,5-trisphosphate 3-kinase that is activated by Ca2+ in the presence of calmodulin (1987), Biochem. J., 248, 489-493.
[Kimura 1987] Kimura, Y.; Hirata, M.; Yamaguchi, K.; Koga, T. Activation by calmodulin of inositol-1,4,5-trisphosphate 3-kinase in guinea pig peritoneal macrophages (1987), Arch. Biochem. Biophys., 257, 363-369.
[Collin 1998] Collin, T. Serotonin induces an increase in D-myo-inositol (1,4,5)-trisphosphate 3-kinase activity in rat brainstem slices (1998), Neurosci. Lett., 255, 67-70.
[Carrasco 1995] Carrasco, M.A.; Figueroa, S. Inositol 1,4,5-trisphosphate 3-kinase activity in frog skeletal muscle (1995), Comp. Biochem. Physiol. B, 110, 747-753.
[Shin 1995] Shin, Y.S.; Choi, G.; Choi, K.Y. Overexpression, purification and characterization of inositol 1,4,5-triphosphate 3-kinase from rat brain (1995), Mol. Cells, 5, 348-353.
[Wang 1995] Wang, X.L.; Akhtar, R.A.; Abdel-Latif, A.A. Purification and properties of D-myo-inositol 1,4,5-trisphosphate 3-kinase from bovine iris sphincter smooth muscle: effects of protein phosphorylation in vitro and in intact muscle (1995), Biochem. J., 308, 1009-1016.
[Vanweyenberg 1995] Vanweyenberg, V.; Communi, D.; D'Santos, C.S.; Erneux, C. Tissue- and cell-specific expression of Ins(1,4,5)P3 3-kinase isoenzymes (1995), Biochem. J., 306, 429-435.
[Takazawa 1995] Takazawa, K.; Go, M.; Endo, T.; Erneux, C.; Onaya, T. Inositol 1,4,5-trisphosphate 3-kinase activity in FRTL-5 cells: regulation of the enzyme activity by TSH (1995), J. Endocrinol., 144, 527-532.
[Hague 1999] Hague, F.; Matifat, F.; Brule, G.; Collin, T. The inositol (1,4,5)-trisphosphate 3-kinase of Xenopus oocyte is activated by CaMKII and involved in the regulation of InsP3-mediated Ca2+ release (1999), FEBS Lett., 449, 71-74.
[Dewaste 2003] Dewaste, V.; Moreau, C.; De Smedt, F.; Bex, F.; De Smedt, H.; Wuytack, F.; Missiaen, L.; Erneux, C. The three isoenzymes of human inositol-1,4,5-trisphosphate 3-kinase show specific intracellular localization but comparable Ca2+ responses on transfection in COS-7 cells (2003), Biochem. J., 374, 41-49.
[Communi 1997] Communi, D.; Vanweyenberg, V.; Erneux, C. D-myo-inositol 1,4,5-trisphosphate 3-kinase A is activated by receptor activation through a calcium:calmodulin-dependent protein kinase II phosphorylation mechanism (1997), EMBO J., 16, 1943-1952.
[Millard 2000] Millard, T.H.; Cullen, P.J.; Banting, G. Effects of elevated expression of inositol 1,4,5-trisphosphate 3-kinase B on Ca2+ homoeostasis in HeLa cells (2000), Biochem. J., 352, 709-715.
[Communi 1999] Communi, D.; Dewaste, V.; Erneux, C. Calcium-calmodulin-dependent protein kinase II and protein kinase C-mediated phosphorylation and activation of D-myo-inositol 1,4, 5-trisphosphate 3-kinase B in astrocytes (1999), J. Biol. Chem., 274, 14734-14742.
[Woodring 1997] Woodring, P.J.; Garrison, J.C. Expression, purification, and regulation of two isoforms of the inositol 1,4,5-trisphosphate 3-kinase (1997), J. Biol. Chem., 272, 30447-30454.
[Schell 2001] Schell, M.J.; Erneux, C.; Irvine, R.F. Inositol 1,4,5-trisphosphate 3-kinase A associates with F-actin and dendritic spines via its N terminus (2001), J. Biol. Chem., 276, 37537-37546.
[Nalaskowski 2003] Nalaskowski, M.M.; Bertsch, U.; Fanick, W.; Stockebrand, M.C.; Schmale, H.; Mayr, G.W. Rat inositol 1,4,5-trisphosphate 3-kinase C is enzymatically specialized for basal cellular inositol trisphosphate phosphorylation and shuttles actively between nucleus and cytoplasm (2003), J. Biol. Chem., 278, 19765-19776.
[Hascakova-Bartova 2004] Hascakova-Bartova, R.; Pouillon, V.; Dewaste, V.; Moreau, C.; Jacques, C.; Banting, G.; Schurmans, S.; Erneux, C. Identification and subcellular distribution of endogenous Ins(1,4,5)P(3) 3-kinase B in mouse tissues (2004), Biochem. Biophys. Res. Commun., 323, 920-925.
[Brehm 2004] Brehm, M.A.; Schreiber, I.; Bertsch, U.; Wegner, A.; Mayr, G.W. Identification of the actin-binding domain of Ins(1,4,5)P3 3-kinase isoform B (IP3K-B) (2004), Biochem. J., 382, 353-362.
[Xia 2005] Xia, H.J.; Yang, G. Inositol 1,4,5-trisphosphate 3-kinases: functions and regulations (2005), Cell Res., 15, 83-91.
[Poinas 2005] Poinas, A.; Backers, K.; Riley, A.M.; Mills, S.J.; Moreau, C.; Potter, B.V.; Erneux, C. Interaction of the catalytic domain of inositol 1,4,5-trisphosphate 3-kinase A with inositol phosphate analogues (2005), Chembiochem, 6, 1449-1457.
[Mayr 2005] Mayr, G.W.; Windhorst, S.; Hillemeier, K. Antiproliferative plant and synthetic polyphenolics are specific inhibitors of vertebrate inositol-1,4,5-trisphosphate 3-kinases and inositol polyphosphate multikinase (2005), J. Biol. Chem., 280, 13229-13240.
[Gonzalez 2004] Gonzalez, B.; Schell, M.J.; Letcher, A.J.; Veprintsev, D.B.; Irvine, R.F.; Williams, R.L. Structure of a human inositol 1,4,5-trisphosphate 3-kinase: substrate binding reveals why it is not a phosphoinositide 3-kinase (2004), Mol. Cell, 15, 689-701.
[Miller 2004] Miller, G.J.; Hurley, J.H. Crystal structure of the catalytic core of inositol 1,4,5-trisphosphate 3-kinase (2004), Mol. Cell, 15, 703-711.
[Resnick 2005] Resnick, A.C.; Snowman, A.M.; Kang, B.N.; Hurt, K.J.; Snyder, S.H.; Saiardi, A. Inositol polyphosphate multikinase is a nuclear PI3-kinase with transcriptional regulatory activity (2005), Proc. Natl. Acad. Sci. USA, 102, 12783-12788.
[Nalaskowski 2006] Nalaskowski, M.M.; Windhorst, S.; Stockebrand, M.C.; Mayr, G.W. Subcellular localisation of human inositol 1,4,5-trisphosphate 3-kinase C: species-specific use of alternative export sites for nucleo-cytoplasmic shuttling indicates divergent roles of the catalytic and N-terminal domains (2006), Biol. Chem., 387, 583-593.
[Mayr 2007] Mayr, G.W.; Windhorst, S.; Hillemeier, K. Antiproliferative plant and synthetic polyphenolics are specific inhibitors of vertebrate inositol-1,4,5-trisphosphate 3-kinases and inositol polyphosphate multikinase. [Erratum to document cited in CA143:003106] (2007), J. Biol. Chem., 282, 35424.
[Windhorst 2009] Windhorst, S.; Fliegert, R.; Blechner, C.; Mollmann, K.; Hosseini, Z.; Gunther, T.; Eiben, M.; Chang, L.; Lin, H.Y.; Fanick, W.; Schumacher, U.; Brandt, B.; Mayr, G.W. Inositol-1,4,5-trisphosphate-3-kinase-A is a new cell motility-promoting protein that increases the metastatic potential of tumour cells by two functional activities (2009), J. Biol. Chem., 285, 5541-5554.
[Kim 2009] Kim, I.H.; Park, S.K.; Hong, S.T.; Jo, Y.S.; Kim, E.J.; Park, E.H.; Han, S.B.; Shin, H.S.; Sun, W.; Kim, H.T.; Soderling, S.H.; Kim, H. Inositol 1,4,5-trisphosphate 3-kinase a functions as a scaffold for synaptic Rac signaling (2009), J. Neurosci., 29, 14039-14049.
[Pouillon 2013] Pouillon, V.; Maréchal, Y.; Frippiat, C.; Erneux, C.; Schurmans, S. Inositol 1,4,5-trisphosphate 3-kinase B (Itpkb) controls survival, proliferation and cytokine production in mouse peripheral T cells (2013), Adv. Biol. Regul., 53, 39-50.
[Erneux 2016] Erneux, C.; Ghosh, S.; Koenig, S. Inositol(1,4,5)P3 3-kinase isoenzymes: catalytic properties and importance of targeting to F-actin to understand function (2016), Adv. Biol. Regul., 60, 135-143.
[Scoumanne 2016a] Scoumanne, A.; Molina-Ortiz, P.; Monteyne, D.; Perez-Morga, D.; Erneux, C.; Schurmans, S. Specific expression and function of inositol 1,4,5-trisphosphate 3-kinase C (ITPKC) in wild type and knock-out mice (2016), Adv. Biol. Regul., 62, 1-10.
[Schroeder 2013] Schroeder, D.; Rehbach, C.; Seyffarth, C.; Neuenschwander, M.; Kries, J.V.; Windhorst, S. Identification of a new membrane-permeable inhibitor against inositol-1,4,5-trisphosphate-3-kinase A (2013), Biochem. Biophys. Res. Commun., 439, 228-234.
[Franco-Echevarria 2014] Franco-Echevarria, E.; Banos-Sanz, J.I.; Monterroso, B.; Round, A.; Sanz-Aparicio, J.; Gonzalez, B. A new calmodulin-binding motif for inositol 1,4,5-trisphosphate 3-kinase regulation (2014), Biochem. J., 463, 319-328.
[Koester 2016] Koester, J.D.; Leggewie, B.; Blechner, C.; Brandt, N.; Fester, L.; Rune, G.; Schweizer, M.; Kindler, S.; Windhorst, S. Inositol-1,4,5-trisphosphate-3-kinase-A controls morphology of hippocampal dendritic spines (2016), Cell. Signal., 28, 83-90.
[Ashour 2015] Ashour, D.J.; Pelka, B.; Jaaks, P.; Wundenberg, T.; Blechner, C.; Zobiak, B.; Failla, A.V.; Windhorst, S. The catalytic domain of inositol-1,4,5-trisphosphate 3-kinase-a contributes to ITPKA-induced modulation of F-actin (2015), Cytoskeleton (Hoboken), 72, 93-100.
[Koenig 2015] Koenig, S.; Moreau, C.; Dupont, G.; Scoumanne, A.; Erneux, C. Regulation of NGF-driven neurite outgrowth by Ins(1,4,5)P3 kinase is specifically associated with the two isoenzymes Itpka and Itpkb in a model of PC12 cells (2015), FEBS J., 282, 2553-2569.
[Chung 2016a] Chung, S.; Kim, I.H.; Lee, D.; Park, K.; Kim, J.Y.; Lee, Y.K.; Kim, E.J.; Lee, H.W.; Choi, J.S.; Son, G.H.; Sun, W.; Shin, K.S.; Kim, H. The role of inositol 1,4,5-trisphosphate 3-kinase A in regulating emotional behavior and amygdala function (2016), Sci. Rep., 6, 23757.
[Scoumanne 2016b] Scoumanne, A.; Molina-Ortiz, P.; Monteyne, D.; Perez-Morga, D.; Erneux, C.; Schurmans, S. Specific expression and function of inositol 1,4,5-trisphosphate 3-kinase C (ITPKC) in wild type and knock-out mice (2016), Adv. Biol. Regul., 62, 1-10 .
[Windhorst 2017] Windhorst, S.; Song, K.; Gazdar, A.F. Inositol-1,4,5-trisphosphate 3-kinase-A (ITPKA) is frequently over-expressed and functions as an oncogene in several tumor types (2017), Biochem. Pharmacol., 137, 1-9 .
[Wei 2016] Wei, R.; Cao, G.; Deng, Z.; Su, J.; Cai, L. miR-140-5p attenuates chemotherapeutic drug-induced cell death by regulating autophagy through inositol 1,4,5-trisphosphate kinase 2 (IP3k2) in human osteosarcoma cells (2016), Biosci. Rep., 36, art:e00392 .
[Dean 2016] Dean, D.; Maroja, L.; Cottrill, S.; Bomkamp, B.; Westervelt, K.; Deitcher, D. The wavy mutation maps to the inositol 1,4,5-Trisphosphate 3-Kinase 2 (IP3K2) gene of drosophila and interacts with IP3R to affect wing development (2016), G3 (Bethesda), 6, 299-310 .
[Choi 2018] Choi, B.; Lee, H.W.; Mo, S.; Kim, J.Y.; Kim, H.W.; Rhyu, I.J.; Hong, E.; Lee, Y.K.; Choi, J.S.; Kim, C.H.; Kim, H. Inositol 1,4,5-trisphosphate 3-kinase A overexpressed in mouse forebrain modulates synaptic transmission and mGluR-LTD of CA1 pyramidal neurons (2018), PLoS ONE, 13, e0193859 .
[Chung 2016b] Chung, S.; Kim, I.H.; Lee, D.; Park, K.; Kim, J.Y.; Lee, Y.K.; Kim, E.J.; Lee, H.W.; Choi, J.S.; Son, G.H.; Sun, W.; Shin, K.S.; Kim, H. The role of inositol 1,4,5-trisphosphate 3-kinase A in regulating emotional behavior and amygdala function (2016), Sci. Rep., 6, 23757 .